MNXR164789: glutathione synthase

Reaction: gamma-Glu-Ala (MNXM1105815) + glycine (MNXM29) + ATP (MNXM3) = norophthalmic acid (MNXM1371890) + H(+) (MNXM1) + ADP (MNXM40333) + phosphate (MNXM9)
Mass and charge balanced.
Compounds:
- gamma-Glu-Ala (MNXM1105815; chebi:50619), C8H14N2O5, charge 0, SMILES C[C@H](NC(=O)CC[C@H](N)C(=O)O)C(=O)O
- glycine (MNXM29; chebi:57305), C2H5NO2, charge 0, SMILES [NH3+]CC(=O)[O-]
- ATP (MNXM3; chebi:30616), C10H12N5O13P3, charge -4, SMILES NC1=NC=NC2=C1N=CN2[C@@H]1O[C@H](COP(=O)([O-])OP(=O)([O-])OP(=O)([O-])[O-])[C@@H](O)[C@H]1O
- norophthalmic acid (MNXM1371890; chebi:143251), C10H17N3O6, charge 0, SMILES C[C@H](NC(=O)CC[C@H](N)C(=O)O)C(=O)NCC(=O)O
- H(+) (MNXM1; mnx:PROTON), H, charge 1, SMILES [H+]
- ADP (MNXM40333; chebi:456216), C10H12N5O10P2, charge -3, SMILES NC1=NC=NC2=C1N=CN2[C@@H]1O[C@H](COP(=O)([O-])OP(=O)([O-])[O-])[C@@H](O)[C@H]1O
- phosphate (MNXM9; chebi:43474), HO4P, charge -2, SMILES [H]OP(=O)([O-])[O-]
EC numbers: 6.3.2.3 (glutathione synthase)

The same reaction in each source database:
- MetaCyc RXN-20407: glycine + gamma-L-glutamyl-L-alanine + ATP => norophthalmate + ADP + phosphate + H+
